FOXE3 (forkhead box E3)
Homo sapiens, CollecTRI2

Regulator class: DNA-binding transcription factor
Content: signed links from curated resources and from text mining of abstracts (ExTRI2); counts in brackets are statements of an increase or a decrease

Activated targets (4):
- IGFBP1 (insulin like growth factor binding protein 1): ExTRI2 (2 up, 0 down); PMID 7524494, 7532283, 8817653
- KLK3 (kallikrein related peptidase 3): ExTRI2; PMID 12750453
- KNG1 (kininogen 1): ExTRI2 (2 up, 0 down); PMID 8413271
- PCK1 (phosphoenolpyruvate carboxykinase 1): ExTRI2 (2 up, 0 down); PMID 10799560, 7532283, 7819133, 8817653

Repressed targets (3):
- CDKN1B (cyclin dependent kinase inhibitor 1B): ExTRI2; PMID 31831170
- SCGB1A1 (secretoglobin family 1A member 1): ExTRI2; PMID 8071346
- ALDOB (aldolase, fructose-bisphosphate B): ExTRI2; PMID 8165139, 1956774

Targets with no sign in the literature, given a positive sign by the database's default rules (10):
- AFP (alpha fetoprotein): ExTRI2; PMID 8985120
- DBI (diazepam binding inhibitor, acyl-CoA binding protein): ExTRI2; PMID 8964505
- TAT (tyrosine aminotransferase): ExTRI2; PMID 7748488, 16267830, 8817653
- DNAJB1 (DnaJ heat shock protein family (Hsp40) member B1): ExTRI2; PMID 27218149
- CRYAA (crystallin alpha A): ExTRI2; PMID 3322684
- PDPN (podoplanin): ExTRI2; PMID 27367840
- PFKFB1 (6-phosphofructo-2-kinase/fructose-2,6-biphosphatase 1): ExTRI2; PMID 9212165
- UGT1A1 (UDP glucuronosyltransferase family 1 member A1): ExTRI2; PMID 10908299
- FOXA1 (forkhead box A1): ExTRI2; PMID 8993836
- ALB (albumin): ExTRI2; PMID 8817652
